Reaction: S-Adenosyl-L-methionine + (R)-Norprotosinomenine <-> S-Adenosyl-L-homocysteine + (R)-N-norlaudanidine (SABIO-RK)
MetaNetX Reaction: MNXR131463

Papaver somniferum: (RS)-norcoclaurine 6-O-methyltransferase (EC 2.1.1.128), 6OMT (Q6WUC1). Source: (R,S)-Reticuline 7-O-methyltransferase and (R,S)-norcoclaurine 6-O-methyltransferase of Papaver somniferum - cDNA cloning and characterization of methyl transfer enzymes of alkaloid biosynthesis in opium poppy (PMID 14675446).
  (R)-Norprotosinomenine + S-Adenosyl-L-methionine => S-Adenosyl-L-homocysteine + (R)-N-norlaudanidine; recombinant; pH 8, 35 °C; Km((R)-Norprotosinomenine) 5e-06 M, kcat/Km((R)-Norprotosinomenine) 4100 M^-1 s^-1, kcat 0.02 s^-1, Km(S-Adenosyl-L-methionine) 0.0002 M, Vmax 1e-12 mol/s, concentration(S-Adenosyl-L-methionine) 0 to 0.0004 M, concentration((R)-Norprotosinomenine) 0 to 0.0004 M